Type: complex
Organism: Homo sapiens

Curated causal relations that act on it:
- acetylcholine (small molecule) up-regulates the activity of [this complex] by chemical activation.
  Evidence (PMID 25460185; Homo sapiens, neuron): Neuronal nicotinic acetylcholine receptors (nAChRs) are a heterogeneous family of pentameric ligand-gated cation channels that are expressed throughout the brain and involved in a wide range of physiological and pathophysiological processes. The nAChR subtypes share a common basic structure, but their biophysical and pharmacological properties depend on their subunit composition, which is therefore central to understanding their function in the nervous system and discovering new subtype selective drugs.The variety of subtypes in the mammalian nervous system, is mainly due to the diversity of the possible combinations of the eleven neuronal subunits (all but α8) expressed in this animal class. nAChR subtypes can be divided into two main classes: 1) αBgtx-sensitive subtypes which can be homomeric or heteromeric, and are made up of the α7, α9 and α10 subunits; and 2) αBtgx-insensitive receptors, which are heteromeric combinations of α2–6 and β2–4 subunits that bind nicotine with high affinity but not αBgtx (Fig. 1B)
- nicotine (small molecule) up-regulates the activity of [this complex] by chemical activation.
  Evidence (PMID 25460185; Homo sapiens, neuron): Neuronal nicotinic acetylcholine receptors (nAChRs) are a heterogeneous family of pentameric ligand-gated cation channels that are expressed throughout the brain and involved in a wide range of physiological and pathophysiological processes. The nAChR subtypes share a common basic structure, but their biophysical and pharmacological properties depend on their subunit composition, which is therefore central to understanding their function in the nervous system and discovering new subtype selective drugs.The variety of subtypes in the mammalian nervous system, is mainly due to the diversity of the possible combinations of the eleven neuronal subunits (all but α8) expressed in this animal class. nAChR subtypes can be divided into two main classes: 1) αBgtx-sensitive subtypes which can be homomeric or heteromeric, and are made up of the α7, α9 and α10 subunits; and 2) αBtgx-insensitive receptors, which are heteromeric combinations of α2–6 and β2–4 subunits that bind nicotine with high affinity but not αBgtx (Fig. 1B)
- CHRNA7 (Neuronal acetylcholine receptor subunit alpha-7) is a component of [this complex].
  Evidence (PMID 25460185; Homo sapiens, neuron): Neuronal nicotinic acetylcholine receptors (nAChRs) are a heterogeneous family of pentameric ligand-gated cation channels that are expressed throughout the brain and involved in a wide range of physiological and pathophysiological processes. The nAChR subtypes share a common basic structure, but their biophysical and pharmacological properties depend on their subunit composition, which is therefore central to understanding their function in the nervous system and discovering new subtype selective drugs.The variety of subtypes in the mammalian nervous system, is mainly due to the diversity of the possible combinations of the eleven neuronal subunits (all but α8) expressed in this animal class. nAChR subtypes can be divided into two main classes: 1) αBgtx-sensitive subtypes which can be homomeric or heteromeric, and are made up of the α7, α9 and α10 subunits; and 2) αBtgx-insensitive receptors, which are heteromeric combinations of α2–6 and β2–4 subunits that bind nicotine with high affinity but not αBgtx (Fig. 1B)
- CHRNB2 (Neuronal acetylcholine receptor subunit beta-2) is a component of [this complex].
  Evidence (PMID 25460185; Homo sapiens, neuron): Neuronal nicotinic acetylcholine receptors (nAChRs) are a heterogeneous family of pentameric ligand-gated cation channels that are expressed throughout the brain and involved in a wide range of physiological and pathophysiological processes. The nAChR subtypes share a common basic structure, but their biophysical and pharmacological properties depend on their subunit composition, which is therefore central to understanding their function in the nervous system and discovering new subtype selective drugs.The variety of subtypes in the mammalian nervous system, is mainly due to the diversity of the possible combinations of the eleven neuronal subunits (all but α8) expressed in this animal class. nAChR subtypes can be divided into two main classes: 1) αBgtx-sensitive subtypes which can be homomeric or heteromeric, and are made up of the α7, α9 and α10 subunits; and 2) αBtgx-insensitive receptors, which are heteromeric combinations of α2–6 and β2–4 subunits that bind nicotine with high affinity but not αBgtx (Fig. 1B)

Regulated entity: Neuronal nicotinic acetylcholine receptor complex, alpha7-beta2
Identifier: SIGNOR-C598
Members: CHRNA7, CHRNB2